Type: protein
Organism: Homo sapiens

Curated causal relations that act on it:
adenosine (small molecule) up-regulates the activity of [this protein] by binding.
  Evidence (PMID 14662005; in vitro): Adenosine is a physiological nucleoside which acts as an autocoid and activates G protein-coupled membrane receptors, designated A1, A2A, A2B and A3.

adenosine (small molecule) up-regulates the activity of [this protein] by chemical activation.
  Evidence (PMID 31160049; Homo sapiens, HEK-293A cell; Ligand-GPCR dataset): Here we systematically quantified ligand-induced interactions between 148 GPCRs and all 11 unique G alpha subunit C-termini. For each receptor, we probed chimeric G alpha subunit activation via a transforming growth factor-alpha (TGF alpha) shedding response in HEK293 cells lacking endogenous Gq/11- and G12/13- signaling.   We defined positive coupling if any member of the subfamily scored LogRAi ≥ -1 and negative coupling if all of the members scored LogRAi < -1 (Figure 3A-B). ROC analysis gives AUC = 0.78 (Figure S4A) when considering high-confidence known coupling data and suggested a threshold of LogRAi ≥ -1.0 for defining true couplings.   The score associated to this interaction has a LogRAi ≥ -1.0.

Regulated entity: ADORA2B
Identifier: P29275
Protein name: Adenosine receptor A2b